Organism: Mus musculus
Source: CORUM
Purification: anti tag coimmunoprecipitation
Reference: PMID 9632781

Subunits (2):
- Ptpn11 (protein tyrosine phosphatase, non-receptor type 11): Tyrosine-protein phosphatase non-receptor type 11
- Frs2 (fibroblast growth factor receptor substrate 2): Fibroblast growth factor receptor substrate 2

Complex: Frs2-Shp2 complex, FGF stimulated
Functions: fibroblast growth factor receptor signaling pathway
